Pathway figure: Network Pharmacology and Molecular Docking Study of Yupingfeng Powder in the Treatment of Allergic Diseases
Paper: Network Pharmacology and Molecular Docking Study of Yupingfeng Powder in the Treatment of Allergic Diseases. Minye Qu, et al. Evid Based Complement Alternat Med. 2022;2022:1323744. PMC9288288, F9
Automatic matches of the figure's words to Homo sapiens gene names (unchecked): STAR, TAL1, APP, INA, TH

Caption: The IL-17 signaling pathway of YPFP-related genes in allergy. Arrows indicate upstream and downstream relationships between genes. The colored ones are YPFP target genes in the network, where red are the hub genes and green are the potential genes.
